CAPG: innate immunity interactions
Curated in InnateDB. Organism: Homo sapiens.

ZSCAN20 interacts with CAPG (physical association). anti tag coimmunoprecipitation, epithelial cell, embryonic kidney cell line, PMID 26186194